A biochemical reaction

Equation
D-Glyceraldehyde + H2O + Acceptor <=> D-Glycerate + Reduced acceptor

Compounds
  H2O (C00001, H2O)
  Acceptor (C00028)
  Reduced acceptor (C00030)
  D-Glycerate (C00258, C3H6O4)
  D-Glyceraldehyde (C00577, C3H6O3)

Substrate-product pairs
  D-Glycerate / D-Glyceraldehyde (RC00242)

Pathways
  Pentose phosphate pathway (map00030)
  Metabolic pathways (map01100)
  Microbial metabolism in diverse environments (map01120)
  Carbon metabolism (map01200)

Modules
  Non-phosphorylative Entner-Doudoroff pathway, gluconate/galactonate => glycerate (M00309)

This reaction is D-glyceraldehyde:acceptor oxidoreductase (FAD-containing).
KEGG reaction R10324

Enzymes
  glyceraldehyde dehydrogenase (FAD-containing) (EC 1.2.99.8)

Orthologs
  glyceraldehyde dehydrogenase large subunit (cutA, K18020)
  glyceraldehyde dehydrogenase medium subunit (cutB, K18021)
  glyceraldehyde dehydrogenase small subunit (cutC, K18022)

Cross-references
  RHEA: 36050
